Organism: Saccharomyces cerevisiae S288C
Source: YeastCyc 27.5

Reaction steps:
1. a 1-phosphatidyl-1D-myo-inositol 4,5-bisphosphate + H2O => a 1,2-diacyl-sn-glycerol + D-myo-inositol (1,4,5)-trisphosphate + H+ (EC 3.1.4.11)
   enzyme: phosphoinositide-specific phospholipase C, encoded by PLC1 (YPL268W); evidence: PMID 8395015
2. D-myo-inositol (1,4,5)-trisphosphate + ATP => H+ + D-myo-inositol (1,3,4,5)-tetrakisphosphate + ADP (EC 2.7.1.127)
   enzyme: inositol 1,4,5-trisphosphate 3-kinase, encoded by ARG82 (YDR173C)
3. D-myo-inositol (1,3,4,5)-tetrakisphosphate + ATP => H+ + D-myo-inositol 1,3,4,5,6-pentakisphosphate + ADP (EC 2.7.1.151)
   enzyme: inositol-1,3,4,5-tetrakisphosphate 6-kinase, encoded by ARG82 (YDR173C); evidence: experimental, PMID 10683435
4. D-myo-inositol (1,4,5,6)-tetrakisphosphate + ATP => H+ + D-myo-inositol 1,3,4,5,6-pentakisphosphate + ADP (EC 2.7.1.151)
   enzyme: inositol-1,4,5,6-tetrakisphosphate 3-kinase, encoded by ARG82 (YDR173C); evidence: experimental, PMID 10683435
5. ATP + D-myo-inositol 1,3,4,5,6-pentakisphosphate => ADP + phytate + H+ (EC 2.7.1.158)
   enzyme: inositol (1,3,4,5,6)-pentakisphosphate 2-kinase, encoded by IPK1 (YDR315C); Km ATP 63 µM, D-myo-inositol 1,3,4,5,6-pentakisphosphate 0.6 µM; evidence: experimental, PMID 10960485
   enzyme: inositol polyphosphate kinase, encoded by KCS1 (YDR017C)
   enzyme: inositol polyphosphate kinase, encoded by VIP1 (YLR410W); evidence: computational, PMID 15189570
   follows step 3
6. ATP + phytate => ADP + 1D-myoinositol 5-diphosphate 1,2,3,4,6-pentakisphosphate (EC 2.7.4.21)
   enzyme: inositol-hexakisphosphate kinase, encoded by KCS1 (YDR017C); evidence: PMID 10574768, 11956213
   enzyme: pKC1 Suppressor, encoded by KCS1 (YDR017C)
7. ATP + 1D-myoinositol 5-diphosphate 1,2,3,4,6-pentakisphosphate => ADP + a bis(diphospho)-1D-myo-inositol tetrakisphosphate + H+ (EC 2.7.4.24)
   enzyme: diphosphoinositol-pentakisphosphate kinase, encoded by VIP1 (YLR410W); evidence: PMID 17412958
8. ATP + D-myo-inositol 1,3,4,5,6-pentakisphosphate => a diphospho-1D-myo-inositol tetrakisphosphate + ADP (EC 2.7.1)
   enzyme: inositol-pentakisphosphate kinase, encoded by KCS1 (YDR017C); evidence: PMID 10827188
   enzyme: pKC1 Suppressor, encoded by KCS1 (YDR017C)
   follows step 3
9. a diphospho-1D-myo-inositol pentakisphosphate + H2O => phytate + phosphate + H+ (EC 3.6.1.52)
   no enzyme is linked to this step in the database
10. ATP + a diphospho-1D-myo-inositol pentakisphosphate => ADP + a bis(diphospho)-1D-myo-inositol tetrakisphosphate (EC 2.7.4)
   enzyme: diphosphoinositol pentakisphosphate 5-kinase, encoded by KCS1 (YDR017C); evidence: PMID 11956213

Genes (5): PLC1, ARG82, IPK1, KCS1, VIP1

This is the pathway inositol phosphate biosynthesis

Identifier: PWY3O-402
Synonyms: inositol polyphosphate biosynthesis; inositol pyrophosphate biosynthesis
Pathway class: Cyclitol Biosynthesis
Linked pathways: a 1-phosphatidyl-1D-myo-inositol 4,5-bisphosphate -> phosphatidylinositol phosphate biosynthesis; phosphatidylinositol phosphate biosynthesis
Evidence: computational, experimental
References: PMID 16781889, 16429326, 17412958, 11956213

Summary:
Inositol phosphates (IPs) are an important class of signaling molecules that regulate cellular processes such as transcription, mRNA export, DNA repair, chromatin remodeling, glucose-induced calcium signaling, telomere elongation, vacuolar biogenesis, the stress response, cell wall synthesis and phosphate homeostasis (reviewed in [PMID 16781889] and [PMID 16429326]).

The water-soluble IPs are derived from the lipid, phosphatidylinositol 4,5-bisphosphate (PIP2, PI(4,5)P2, PtdIns 4,5-P2). Plc1p hydrolyses PIP2 to inositol 1,4,5-trisphosphate (IP3) and diacylglycerol, releasing IP3 from the membrane [PMID 8395015]. IP3 is then sequentially phosphorylated to inositol tetrakisphosphate (IP4) and inositol pentakisphosphate (IP5) by the inositol polyphosphate multikinase (IPMK) Arg82p [PMID 10720331, 11311242, 10683435] and reviewed in [PMID 16781889]. IP5 is further phosphorylated to inositol hexakisphosphate (IP6, phytate) by Ipk1p or to the inositol pyrophosphate diphosphoinositol tetrakisphosphate (PP-IP4) by Arg82p or Kcs1p [PMID 10960485, 10827188, 11311242] and reviewed in [PMID 16781889]. The fully phosphorylated ring of IP6 is further phosphorylated to the inositol pyrophosphates diphosphoinositol pentakisphosphate (PP-IP5, IP7) and bis-diphosphoinositol tetrakisphosphate (2[PP]-IP4, [PP]2-IP4, IP8) [PMID 17412958, 11956213, 10574768] reviewed in [PMID 16781889] and [PMID 16429326]. Two different forms of PP-IP5 have been identified, 5-PP-IP7 synthesized by Kcs1p and 4- or 6-PP-IP7 synthesized by Vip1p (the exact phosphorylation position has yet to be determined) [PMID 17412958]. Kcs1p and Vip1p are believed to work in concert to form [PP]2-IP4; the PP-IP5 product produced by one enzyme is converted to [PP]2-IP4 by the other enzyme [PMID 17412958]. [PP]2-IP4 was shown to be dephosphorylated to PP-IP5 and PP-IP5 to IP6 by the phosphatase Ddp1p, but the particular isomer(s) are not yet known [PMID 10419486].
